MetaCyc pathway: mycobacterial sulfolipid biosynthesis

9 reactions in ModelSEED biochemistry, ordered through shared intermediates.

1. rxn08436 | RXN-9549.c | H2O + Palmitoyl-ACP <=> Palmitate + ACP | EC 3.1.2.14
2. rxn46203 | unnamed reaction | ATP + H+ + Palmitate <=> PPi + (hexadecanoyl)adenylate
3. rxn45784 | unnamed reaction | ACP + (hexadecanoyl)adenylate <=> AMP + H+
4. rxn41020 | unnamed reaction | CoA + H+ + Palmitoyl-ACP <=> Palmitoyl-CoA + ACP
5. rxn45951 | unnamed reaction | Palmitoyl-CoA + 2-O-sulfo-alpha,alpha-trehalose <=> CoA + 2'-palmitoyl-2-O-sulfo-alpha,alpha-trehalose | EC 2.3.1.da; dG'0 0.9 +/- 0.6 kcal/mol (eQuilibrator)
6. rxn43593 | unnamed reaction | 2'-palmitoyl-2-O-sulfo-alpha,alpha-trehalose + C37-hydroxyphthioceranyl-PKS2 <=> ACP + 2',3'-diacyl-alpha,alpha-trehalose-2-sulfate | EC 2.3.1.db
7. rxn41226 | unnamed reaction | 3 2',3'-diacyl-alpha,alpha-trehalose-2-sulfate <=> 2 2'-palmitoyl-2-O-sulfo-alpha,alpha-trehalose + 3,6,6'-tri-hydroxyphthioceranyl-2-palmitoyl(stearoyl)-2'-sulfo-alpha-alpha-trehalose | EC 2.3.1.dc; dG'0 -3.0 +/- 0.4 kcal/mol (eQuilibrator)
8. rxn43470 | unnamed reaction | 3-phosphoadenylylsulfate + TRHL <=> Adenosine 3-5-bisphosphate + H+ + 2-O-sulfo-alpha,alpha-trehalose | EC 2.8.2.37
9. rxn43893 | unnamed reaction | 13 NADPH + 20 H+ + 7 D-methylmalonyl-CoA + Palmitoyl-ACP <=> 6 H2O + 13 NADP + 7 CoA + 7 CO2 + C37-hydroxyphthioceranyl-PKS2

Classes: Fatty Acid and Lipid Biosynthesis